The canonical Wnt signaling pathway
Wnt and Rho GTPase signaling in osteoarthritis development and intervention: implications for diagnosis and therapy. Shouan Zhu, et al. Arthritis Res Ther. 2013;15(4):217-217. PMC3979163, F1

Schematic representation of the canonical Wnt signaling pathway. In canonical Wnt signaling, most β-catenin in the cytoplasm is sequestered in an oligomeric complex of glycogen synthase kinase 3β (GSK3β), casein kinase (CK), axin and adenomatous polyposis coli tumor suppressor protein (APC). When Wnt ligands bind to their cognate cell membrane receptors, signals are released to inhibit this degradation process, resulting in β-catenin accumulation and nuclear translocation regulated by Rac1, DKK1 and FRZB, which are all antagonists of canonical Wnt signaling. LEF, lymphoid enhancing factor; TCF, T cell factor.

Text mining of the figure suggests these Homo sapiens genes: GSK3B, CTNNB1, RHO, APC
Text mining of the figure suggests these Mus musculus genes: Gsk3b, Ctnnb1, Rho, Apc
